One subsystem of iAM_Pb448, a genome-scale metabolic model of Plasmodium berghei: 14 reactions and 14 genes.
The model file names no subsystems; reactions are grouped by the subsystem or pathway that their identifiers have in BiGG, VMH, KEGG or MetaCyc, so a group may be only a fragment of its pathway.

reaction | equation | compartment | EC | gene rule | PMID
Adenylosuccinate lyase | (S)-2-[5-Amino-1-(5-phospho-D-ribosyl)imidazole-4-carboxamido]succinate <-> 5-Amino-1-(5-Phospho-D-ribosyl)imidazole-4-carboxamide + Fumarate | cytosol | 4.3.2.2 | PBANKA_030430 | -
Adenylsuccinate lyase | N6-(1,2-Dicarboxyethyl)-AMP <-> AMP + Fumarate | cytosol | 4.3.2.2 | PBANKA_030430 | -
Dihydroorotase | (S)-Dihydroorotate + H2O <-> N-Carbamoyl-L-aspartate + H+ | cytosol | 3.5.2.3 | PBANKA_133610 | -
Aspartate carbamoyltransferase | L-Aspartate + Carbamoyl phosphate -> N-Carbamoyl-L-aspartate + H+ + Phosphate | cytosol | 2.1.3.2 | PBANKA_135770 | -
CTP synthase (glutamine) | ATP + L-Glutamine + H2O + UTP -> ADP + CTP + L-Glutamate + 2 H+ + Phosphate | cytosol | 6.3.4.2 | PBANKA_103230 | -
Orotidine-5'-phosphate decarboxylase | H+ + Orotidine 5'-phosphate -> CO2 + UMP | cytosol | 4.1.1.23 | PBANKA_111240 or PBANKA_050740 | -
Orotate phosphoribosyltransferase | Orotidine 5'-phosphate + Diphosphate <-> Orotate + 5-Phospho-alpha-D-ribose 1-diphosphate | cytosol | 2.4.2.10 | PBANKA_111240 or PBANKA_050740 | -
3  5  cyclic nucleotide phosphodiesterase | 3 5 Cyclic dAMP + H2O -> DAMP + H+ | cytosol | 3.1.4.17 | PBANKA_141990 or PBANKA_133370 or PBANKA_141980 or PBANKA_145350 | -
3  5  cyclic nucleotide phosphodiesterase | 3 5 Cyclic IMP + H2O -> H+ + IMP | cytosol | - | PBANKA_141990 or PBANKA_133370 or PBANKA_141980 or PBANKA_145350 | -
Adenylosuccinate synthase | L-Aspartate + GTP + IMP -> N6-(1,2-Dicarboxyethyl)-AMP + GDP + 2 H+ + Phosphate | cytosol | 6.3.4.4 | PBANKA_113110 | -
IMP dehydrogenase | H2O + IMP + NAD+ -> H+ + NADH + Xanthosine 5'-phosphate | cytosol | 1.1.1.205 | PBANKA_082170 | -
GMP synthase | ATP + L-Glutamine + H2O + Xanthosine 5'-phosphate -> AMP + L-Glutamate + GMP + 2 H+ + Diphosphate | cytosol | 6.3.5.2 | PBANKA_121100 | -
3  5  cyclic nucleotide phosphodiesterase | 3 5 Cyclic CMP + H2O -> CMP + H+ | cytosol | - | PBANKA_141990 or PBANKA_133370 or PBANKA_141980 or PBANKA_145350 | -
YUMP synthetase | Alpha-D-Ribose 5-phosphate + Uracil <-> H2O + Pseudouridine 5 phosphate | cytosol | - | PBANKA_102520 | -

Genes: PBANKA_030430, PBANKA_113110, PBANKA_133610, PBANKA_121100, PBANKA_135770, PBANKA_103230, PBANKA_082170, PBANKA_111240, PBANKA_050740, PBANKA_141990, PBANKA_133370, PBANKA_141980, PBANKA_145350, PBANKA_102520

Subsystem: Purine and Pyrimidine Biosynthesis